Glycylaspartic acid (cpd30701) in ModelSEED biochemistry

formula C6H10N2O5, charge 0, mass 190.0

Formed in:
- Glycylaspartic acid [inside] <=> Glycylaspartic acid [outside] (rxn39201)